Organism: Homo sapiens
Category: Metabolite Pathway / Drug Action

Summary:
Nimodipine is a calcium channel blocker used to improve neurological outcomes in patients with subarachnoid hemorrhage due to a ruptured intracranial aneurysm. It can be found under the brand names Nimotop and Nymalize. Nimodipine is a 1,4-dihydropyridine calcium channel blocker. It acts primarily on vascular smooth muscle cells by stabilizing voltage-gated L-type calcium channels in their inactive conformation. By inhibiting the influx of calcium in smooth muscle cells, nimodipine prevents calcium-dependent smooth muscle contraction and subsequent vasoconstriction. Compared to other calcium channel blocking agents, nimodipine exhibits greater effects on cerebral circulation than on peripheral circulation. Nimodipine is used to as an adjunct to improve the neurologic outcome following subarachnoid hemorrhage from ruptured intracranial aneurysm. Although the precise mechanism of action is not known, nimodipine blocks intracellular influx of calcium through voltage-dependent and receptor-operated slow calcium channels across the membranes of myocardial, vascular smooth muscle, and neuronal cells. By specifically binding to L-type voltage-gated calcium channels, nimodipine inhibits the calcium ion transfer, resulting in the inhibition of vascular smooth muscle contraction. It targets the alpha-1C, alpha-1D, alpha-1E, alpha-1S, beta-1, beta-2, beta-3, and beta-4 subunits.Evidence suggests that the dilation of small cerebral resistance vessels, with a resultant increase in collateral circulation, and/or a direct effect involving the prevention of calcium overload in neurons may be responsible for nimodipine's clinical effect in patients with subarachnoid hemorrhage. Nimodipine can be administered as an oral capsule, tablet, solution, or as an intravenous injection. Some side effects of using nimodipine may include blurred vision, chest pain, lightheadedness, and swelling.

Proteins:
Myosin light chain kinase, smooth muscle (MYLK, Q15746); Voltage-dependent L-type calcium channel subunit beta-1 (CACNB1, Q02641); Voltage-dependent L-type calcium channel subunit alpha-1C (CACNA1C, Q13936); Myosin light chain 3 (MYL3, P08590); Inositol 1,4,5-trisphosphate receptor type 1 (ITPR1, Q14643); Voltage-dependent calcium channel subunit alpha-2/delta-1 (CACNA2D1, P54289); Calmodulin; Kinase

Genes in the diagram:
PPP1CB, CALM1

Compounds and other labels in the diagram:
Activation; Calcium; Inhibition; Magnesium; Manganese; Nimodipine; Protein

References:
PMID 29126136, PMID 12657973, PMID 6338383, PMID 19844625, PMID 3417683, PMID 3357795, PMID 2789520, PMID 10198165, PMID 8575746, PMID 9160829, PMID 6385987, PMID 7925473, PMID 12508121, PMID 2843813

Pathway: Nimodipine Action Pathway (New) (SMP0126299, PW127891)